MNXR100363: Transport of Glycine into the cell coupled with co-transport with Sodium and counter transport with proton by SNAT5 transporter.

Reaction: PMF [side 1] + Na(+) [side 2] + glycine [side 2] = PMF [side 2] + Na(+) [side 1] + glycine [side 1]
Mass and charge balanced. Transport between compartments.
Compounds:
- PMF (MNXM01; mnx:PMF), H, charge 1, SMILES [H+]
- Na(+) (MNXM27; chebi:29101), Na, charge 1, SMILES [Na+]
- glycine (MNXM29; chebi:57305), C2H5NO2, charge 0, SMILES [NH3+]CC(=O)[O-]

The same reaction in each source database:
- BiGG GLYSNAT5tc (Transport of Glycine into the cell coupled with co-transport with Sodium and counter transport with proton by SNAT5 transporter.): Glycine [cytosol] + Sodium [cytosol] + H+ [extracellular] = H+ [cytosol] + Glycine [extracellular] + Sodium [extracellular]
- Rhea 71167: glycine(out) + Na(+)(out) + H(+)(in) = glycine(in) + Na(+)(in) + H(+)(out)
- VMH GLYSNAT5tc: h [cytosol] + Sodium [extracellular] + Glycine [extracellular] => h [extracellular] + Sodium [cytosol] + Glycine [cytosol]
